Disulfamide (BAN)
KEGG drug D02478

## Properties
* Formula: C7H9ClN2O4S2
* Exact mass: 283.9692
* Mol weight: 284.74

## Efficacy
* Diuretic

## Class
* Cardiovascular agent
* DG01690  Sulfonamide diuretic

## Classification
* Drug groups > Cardiovascular agent > DG01690  Sulfonamide diuretic

## Cross-references
* CAS: 671-88-5
* PubChem: 7849533
* LigandBox: D02478
* NIKKAJI: J7.086F
